Reaction: capsiconiate (MNXM16520) + H2O (WATER) = 8-Methyl-6-nonenoic acid (MNXM6140) + (E)-coniferol (MNXM880)
Mass and charge balanced.
Compounds:
- capsiconiate (MNXM16520; metacycM:CPD-10356), C20H28O4, charge 0, SMILES COC1=C(O)C=CC(/C=C/COC(=O)CCCC/C=C/C(C)C)=C1
- H2O (WATER; mnx:WATER), H2O, charge 0, SMILES [H]O[H]
- 8-Methyl-6-nonenoic acid (MNXM6140; chebi:81581), C10H18O2, charge 0, SMILES CC(C)/C=C/CCCCC(=O)O
- (E)-coniferol (MNXM880; chebi:17745), C10H12O3, charge 0, SMILES COC1=CC(/C=C/CO)=CC=C1O

The same reaction in each source database:
- MetaCyc: H+ + coniferyl alcohol + (E)-8-methylnon-6-enoate => capsiconiate + H2O
- ModelSEED: H+ + Coniferol + 8-Methyl-6-nonenoic acid = H2O + capsiconiate

Names: RXN-9719.c

Source identifiers: MetaCyc RXN-9719, ModelSEED rxn25787
MetaNetX MNXR122951
